# Purine salvage
Organism: Homo sapiens
Source: UniProt keyword, keyword

Members (5):
1. ADK, APRT, HPRT1, MTAP, PNP